# Macrophages
Organism: Homo sapiens
Source: CellTypist, cell type

Members (57):
- AIF1, APOC1, APOE, BHLHE41, C1QA, C1QB, C1QC, CCL2, CCL24, CD209, CD5L, CD68, CD74, CETP, CGA, CSF2RA, CTAG2, DENND2B, F13A1, FN1, FTH1, FTL, GNLY, GPNMB, IFI30, IGF1, IGFBP1, IGHE, IL17A, IL22, INHBA, LPL, LYVE1, MARCO, MRC1, OR2A25, PAGE4, PAGE5, PTPRC, RNASE1, RND3, SCIN, SDS, SELENOP, SERPING1, SLC28A1, SPIC, SPP1, STAB1, TCL1B
- TIMD4, TNIP3, TRBV10-2, TRBV11-1, TREM2, VCAM1, XAGE3